MNXR143993: reaction in the MetaNetX namespace

Reaction: dTDP-3-amino-4-dehydro-2,3,6-trideoxy-beta-L-glucose + 2-oxoglutarate + 2 H(+) = dTDP-3,4-dioxo-2,6-dideoxy-L-glucose + L-glutamate
Mass and charge balanced.
Compounds:
- dTDP-3-amino-4-dehydro-2,3,6-trideoxy-beta-L-glucose (MNXM1100436; metacycM:CPD-19289), C16H24N3O13P2, charge -1, SMILES CC1=CN([C@H]2C[C@H](O)[C@@H](COP(=O)([O-])OP(=O)([O-])O[C@@H]3C[C@H]([NH3+])C(=O)[C@H](C)O3)O2)C(=O)NC1=O
- 2-oxoglutarate (MNXM1368744; chebi:16810), C5H4O5, charge -2, SMILES O=C([O-])CCC(=O)C(=O)[O-]
- H(+) (MNXM1; mnx:PROTON), H, charge 1, SMILES [H+]
- dTDP-3,4-dioxo-2,6-dideoxy-L-glucose (MNXM722971; chebi:80943), C16H22N2O14P2, charge 0, SMILES CC1=CN([C@H]2C[C@H](O)[C@@H](COP(=O)(O)OP(=O)(O)O[C@@H]3CC(=O)C(=O)[C@H](C)O3)O2)C(=O)NC1=O
- L-glutamate (MNXM741173; chebi:29985), C5H8NO4, charge -1, SMILES [NH3+][C@@H](CCC(=O)[O-])C(=O)[O-]
EC numbers: 2.6.1

The same reaction in each source database:
- MetaCyc RXN-18004: dTDP-3-amino-4-dehydro-2,3,6-trideoxy-beta-L-glucose + 2-oxoglutarate <= dTDP-3,4-didehydro-2,6-dideoxy-beta-L-glucose + L-glutamate
- ModelSEED rxn46489: 2-Oxoglutarate + dTDP-3-amino-4-dehydro-2,3,6-trideoxy-beta-L-glucose = L-Glutamate + dTDP-3,4-dioxo-2,6-dideoxy-L-glucose
